# gliotoxin/aspirochlorine biosynthesis glutathione S-transferase
KEGG ortholog K22119
Symbol: GLIG, ACLG
EC: 2.5.1.-

[Functional classification]
* KEGG Orthology (KO) > Not Included in Pathway or Brite > Unclassified: metabolism > Enzymes with EC numbers

[References]
* Gardiner DM and Howlett BJ. Bioinformatic and expression analysis of the putative gliotoxin biosynthetic gene cluster of Aspergillus fumigatus. FEMS Microbiol Lett 248:241-8 (2005) PMID:15979823
* Chankhamjon P et al. Biosynthesis of the halogenated mycotoxin aspirochlorine in koji mold involves a cryptic amino acid conversion. Angew Chem Int Ed Engl 53:13409-13 (2014) PMID:25302411
